GPIHBP1
Organism: Homo sapiens
Identifier: Q8IV16
Protein name: Glycosylphosphatidylinositol-anchored high density lipoprotein-binding protein 1

Regulation collected from pathway and interaction resources:
LPL (Lipoprotein lipase) acts on GPIHBP1 [CellTalkDB, Cellinker, EMBRACE, Fantom5, HINT, IntAct, Ramilowski2015, connectomeDB2020, iTALK, talklr; PMID 30218660, 17403372, 30559189, 31072929, 20124439]
ANGPTL4 (Angiopoietin-related protein 4) acts on GPIHBP1 [CellTalkDB; PMID 25809481]

Intercellular roles and location: adhesion, cell adhesion, cell surface, ecm, extracellular, intracellular, plasma membrane, receptor, transmembrane